Organism: Homo sapiens
Source: miRTarBase
Content: experimentally tested microRNA to target interactions; genes are those of the organism named

Weak evidence from HITS-CLIP, PMID 19536157 (5):
APBA1, COL5A3, EIF1AD, LDLRAD4, MON1B

Weak evidence from HITS-CLIP, PMID 23313552 (17):
SHOC2 PLA2G4A NEK9 NDUFS5 MED16 APAF1 POPDC1 TXNDC16 OR51E2 WDR73 ZSWIM1 DHODH SLC16A9 SLX4IP SLC24A4 NOTO ZBTB8B

Weak evidence from HITS-CLIP, PMID 23824327 (35):
LY6G5B, ULBP3, PIK3C2B, UBE2N, TVP23C, CELSR3, MGAM, CBX5, PANK1, FZD4, SEMA6A, CDH7, SLC16A4, GLRX2, PTCHD1, WDR13, HEXA, ADCYAP1R1, ELP6, MRPS27, ERCC6L, PRXL2A, YIPF4, DARS2, ANKFY1,
ETV3, KDELR1, KLHL23, ZNF101, MRPS16, DUSP4, FGFBP3, RBM12B, ZNF451, SRCAP

Weak evidence from HITS-CLIP, PMID 27418678 (1):
- MARVELD2 (MARVEL domain containing 2)

Weak evidence from HITS-CLIP, PMID 28735896 (2):
- TIPIN (TIMELESS interacting protein)
- WHAMM (WASP homolog associated with actin, golgi membranes and microtubules)

Weak evidence from PAR-CLIP, HITS-CLIP, PMID 21572407 (1):
- SOWAHC (sosondowah ankyrin repeat domain family member C)

Weak evidence from PAR-CLIP, PMID 20371350 (8):
- ITGB1 (integrin subunit beta 1)
- KLHL15 (kelch like family member 15)
- PEDS1 (plasmanylethanolamine desaturase 1)
- PEDS1-UBE2V1 (PEDS1-UBE2V1 readthrough)
- PODXL (podocalyxin like)
- RPL37 (ribosomal protein L37)
- UBE2V1 (ubiquitin conjugating enzyme E2 V1)
- ZNF516 (zinc finger protein 516)

Weak evidence from PAR-CLIP, PMID 21572407 (5):
- CD3D (CD3 delta subunit of T-cell receptor complex)
- DUSP3 (dual specificity phosphatase 3)
- KLF17 (KLF transcription factor 17)
- MTHFD2 (methylenetetrahydrofolate dehydrogenase (NADP+ dependent) 2, methenyltetrahydrofolate cyclohydrolase)
- PNRC2 (proline rich nuclear receptor coactivator 2)

Weak evidence from PAR-CLIP, PMID 22012620 (2):
TNFSF14, FBXO47

Weak evidence from PAR-CLIP, PMID 22100165 (2):
- PGRMC2 (progesterone receptor membrane component 2)
- MOB3B (MOB kinase activator 3B)

Weak evidence from PAR-CLIP, PMID 22291592 (1):
- INO80D (INO80 complex subunit D)

Weak evidence from PAR-CLIP, PMID 23446348 (3):
AVL9, MFAP2, TNPO3

Weak evidence from PAR-CLIP, PMID 23592263 (8):
- ZFHX3 (zinc finger homeobox 3)
- PACS2 (phosphofurin acidic cluster sorting protein 2)
- BICD2 (BICD cargo adaptor 2)
- ZNF354B (zinc finger protein 354B)
- SGPL1 (sphingosine-1-phosphate lyase 1)
- GMFB (glia maturation factor beta)
- TOR2A (torsin family 2 member A)
- ISCA1 (iron-sulfur cluster assembly 1)

Weak evidence from PAR-CLIP, PMID 24398324 (1):
L2HGDH

Weak evidence from PAR-CLIP, PMID 26701625 (7):
- ADGRG1 (adhesion G protein-coupled receptor G1)
- ICOSLG (inducible T cell costimulator ligand)
- MAOB (monoamine oxidase B)
- MAZ (MYC associated zinc finger protein)
- RPS6KA4 (ribosomal protein S6 kinase A4)
- TMED7-TICAM2 (TMED7-TICAM2 readthrough)
- WBP2 (WW domain binding protein 2)

Weak evidence from PAR-CLIP, PMID 27292025 (1):
- RPL14 (ribosomal protein L14)

microRNA: hsa-miR-2114-5p
